Organism: Mus musculus

Ligands in cell-cell communication lists:
- Apoa1 (Apolipoprotein A-I): listed by NicheNet v1; predicted

Receptor: Olfr187